Olfr1259 (MGI:MGI:3031093)
GO-CAM causal activity model. Organism: Mus musculus.

Annotated activities:
- Or4c12 acts causally upstream of or within G protein-coupled receptor signaling pathway [PMID 14611657]
- Or4c12 acts causally upstream of or within sensory perception of smell [PMID 14611657]
- Or4c12 has olfactory receptor activity [PMID 14611657]
Other statements:
- Or4c12 (located in membrane) [PMID 14611657]